Pathway figure: Effects of NO and nitrosative stress on apoptosis
Paper: Established Principles and Emerging Concepts on the Interplay between Mitochondrial Physiology and S-(De)nitrosylation: Implications in Cancer and Neurodegeneration. Giuseppina Di Giacomo, et al. Int J Cell Biol. 2012;2012:361872. PMC3425078, F5
Candidate Homo sapiens genes, from OCR of the figure and alias matching: FAS, BID, APAF1

Caption: Effects of NO and nitrosative stress on apoptosis. NO-mediated effect on cell viability and death has been carefully characterized in the last years. For example, Bcl-2 has been reported to be S-nitrosylated and thus modified to be stabilized and not degraded by the Ubiquitin/proteasome system. Cytochrome c has been also indicated to undergo S-nitrosylation in order to bind Apaf1 and procaspase-9 and promote the assembling of the apoptosome. Zymogen procaspase-9, and the executioner pro-caspase3, remain in a quiescent (inactive) form since they are S-nitrosylated in their catalytic cysteine residue in order to avoid unwanted activation of death program. Upon apoptotic stimulus, Trxs are able to denitrosylate caspases, thereby allowing their proteolytic activation and the progression of the apoptotic events downstream it. Recently, it has been also highlighted that the recruitment of the death receptor Fas to lipid rafts of plasma membrane upon binding to its ligand (FasL) is enhanced by S-nitrosylation of Cys304 of its cytoplasmic domain (DD, death domain). In this case S-nitrosylation positively affects the execution of apoptosis that takes place directly via the caspase-8-initiated extrinsic route or can synergize with the mitochondrial pathway through the proteolytic activation of the proapoptotic protein Bid in its truncated form (t-Bid).
